Reaction: 4-deoxy-beta-D-gluc-4-enuronosyl-(1->3)-N-acetyl-D-galactosamine 4-sulfate (MNXM1107049) + H2O (WATER) = H(+) (MNXM1) + sulfate (MNXM58) + beta-D-4-deoxy-Delta(4)-GlcpA-(1->3)-beta-D-GalpNAc (MNXM731604)
Mass and charge balanced.
Compounds:
- 4-deoxy-beta-D-gluc-4-enuronosyl-(1->3)-N-acetyl-D-galactosamine 4-sulfate (MNXM1107049; chebi:83963), C14H19NO14S, charge -2, SMILES CC(=O)N[C@H]1C(O)O[C@H](CO)[C@H](OS(=O)(=O)[O-])[C@@H]1O[C@@H]1OC(C(=O)[O-])=C[C@H](O)[C@H]1O
- H2O (WATER; mnx:WATER), H2O, charge 0, SMILES [H]O[H]
- H(+) (MNXM1; mnx:PROTON), H, charge 1, SMILES [H+]
- sulfate (MNXM58; chebi:16189), O4S, charge -2, SMILES O=S(=O)([O-])[O-]
- beta-D-4-deoxy-Delta(4)-GlcpA-(1->3)-beta-D-GalpNAc (MNXM731604; chebi:63263), C14H20NO11, charge -1, SMILES CC(=O)N[C@@H]1[C@@H](O[C@@H]2OC(C(=O)[O-])=C[C@H](O)[C@H]2O)[C@@H](O)[C@@H](CO)O[C@H]1O

The same reaction in each source database:
- KEGG: 4-Deoxy-beta-D-gluc-4-enuronosyl-(1,3)-N-acetyl-D-galactosamine 4-sulfate + H2O <=> 4-Deoxy-beta-D-gluc-4-enuronosyl-(1,3)-N-acetyl-D-galactosamine + Sulfate
- MetaCyc: 4-deoxy-beta-D-gluc-4-enuronosyl-(1,3)-N-acetyl-D-galactosamine 4-sulfate + H2O => H+ + 4-deoxy-beta-D-gluc-4-enuronosyl-(1,3)-N-acetyl-D-galactosamine + sulfate
- Rhea: 4-deoxy-beta-D-gluc-4-enuronosyl-(1->3)-N-acetyl-D-galactosamine 4-sulfate + H2O = 4-deoxy-beta-D-gluc-4-enuronosyl-(1->3)-N-acetyl-D-galactosamine + sulfate + H(+)
- ModelSEED: H2O + 4-Deoxy-beta-D-gluc-4-enuronosyl-(1,3)-N-acetyl-D-galactosamine 4-sulfate = Sulfate + H+ + 4-Deoxy-beta-D-gluc-4-enuronosyl-(1,3)-N-acetyl-D-galactosamine

Names: 4-deoxy-beta-D-gluc-4-enuronosyl-(1,3)-N-acetyl-D-galactosamine-4-sulfate 4-sulfohydrolase; 4-Deoxy-beta-D-gluc-4-enuronosyl-(1,3)-N-acetyl-D-galactosamine-4-sulfate 4-sulfohydrolase; 4-Deoxy-beta-D-gluc-4-enuronosyl-(1,3)-N-acetyl-D-galactosamine-4-; 4-deoxy-beta-D-gluc-4-enuronosyl-(1->3)-N-acetyl-D-galactosamine-4-sulfate 4-sulfohydrolase; R03517; chondro-4-sulfatase; chondroitin-4-sulfatase; sulfate 4-sulfohydrolase
EC numbers: 3.1.6.9 (chondro-4-sulfatase)
Source identifiers: KEGG R03517, MetaCyc CHONDRO-4-SULFATASE-RXN, Rhea 11444, ModelSEED rxn02511
MetaNetX MNXR108222
